MNXR130289: carboxylesterase

Reaction: p-Nitrophenyl tetradecanoate (MNXM168781) + H2O (WATER) = 2 H(+) (MNXM1) + tetradecanoate (MNXM314) + 4-nitrophenol (MNXM526)
Mass and charge balanced.
EC numbers: 3.1.1.1 (carboxylesterase); 3.1.1.13 (sterol esterase)

The same reaction in each source database:
- SABIO-RK 11166: H2O + p-Nitrophenyl tetradecanoate = Myristic acid + p-Nitrophenol
- SABIO-RK 11933: H2O + p-Nitrophenyl myristate = Myristic acid + p-Nitrophenol
